Pathway figure: Metabolic and epigenetic coordination of T cell and Macrophage immunity
Paper: Metabolic and epigenetic coordination of T cell and Macrophage immunity. Anthony T. Phan, et al. Immunity. ;46(5):714-729. PMC5505665, Figure 1
Candidate Mus musculus genes, from OCR of the figure and alias matching: Cda, lt, Tcm, Src, fa, trm

Caption: A Activation of immune cells results in substantial remodeling of epigenetic landscapes. Genes associated with the naive state are repressed and effector genes become active through deposition of repressive marks (i.e. H3K9me3 and H3K27me3) and activating marks at promoters and enhancers (i.e. H3K27ac and H3K4me1). Diversity in epigenetic landscapes correlates with diversity in responses and plays a role in specifying differentiation. B Classical activation of macrophages elicits increased glycolytic metabolism and reduced reliance on mitochondrial respiration. These gross alterations in metabolic pathway usage underlie specific changes in the abundance of several metabolites. In particular, increased glycolytic metabolism drives production of lactate and supports a pool of acetyl-CoA by slowing the TCA cycle resulting in a buildup of citrate that can be converted to acetyl-CoA as well. Reduced flux through the TCA cycle, also reduces the production of 2-oxoglutarate and increases the production of itaconate. Alternatively, TLR stimulation of macrophages along with IL-4 reduces glycolytic metabolism and drives increased mitochondrial respiration and oxidative phosphorylation. C TCR and co-receptor stimulation of Th1, Th2, Th17, Tr1, and CD8+ T cells drives a general increase in both glycolytic metabolism and mitochondrial metabolism as measured by extracellular flux analysis. Glucose transport is increased substantially to facilitate glycolytic metabolism and mitochondrial mass increases as well. Tregs on the other hand do not exhibit as dramatic an increase in glucose uptake and glycolytic metabolism, but increase reliance on oxidative phosphorylation and FAO. Biosynthetic pathways are engaged to fuel proliferation, in particular serine-driven folate metabolism, a branch of one-carbon metabolism, that promotes nucleotide synthesis. Extensive characterization of metabolic changes that occur during memory CD8+ T cell differentiation show that in general memory CD8+ T cells exhibit reduced metabolic activity, glycolytic and mitochondrial, with metabolic heterogeneity exhibited within the memory pool. Tcm maintain high mitochondrial mass, substantially increased SRC fueled by increased FAO. Tem maintain lower levels of SRC and can be supported by high levels of glycolytic metabolism. Examination of Trm metabolism show that skin Trm uniquely rely on high levels of fatty acid import to fuel FAO and SRC.
